Pathway figure: AIM2 Gene and AIM2 Inflammasome in the Pathogenesis and Treatment of Psoriasis
Paper: Roles of AIM2 Gene and AIM2 Inflammasome in the Pathogenesis and Treatment of Psoriasis. Jieyi Wang, et al. Front Genet. 2022;13:929162. PMC9481235, F1
Automatic matches of the figure's words to Homo sapiens gene names (unchecked): AIM2, TH, CARD18, AURKA, TLR7, TLR9
Automatic matches of the figure's words to Mus musculus gene names (unchecked): Aim2, Th, Aurka, Tlr7, Tlr8, Tlr9

Caption: The assembly and activation of AIM2 inflammasome and subsequently regulatory and trigger pathways in psoriasis. Upon sensing viral DNA, self-derived dsDNA, and cytosolic bacterium, the HIN domain of AIM2 directly recognizes dsDNA in a sequence-independent manner, which triggers the assembly of the AIM2 oligomerization. The PYD domain of AIM2 interacts with the PYD of a recruiting adapter protein ASC, resulting in a high polymer complex AIM2 inflammasome. Inactive procaspases-1 are recruited into AIM2 inflammasome via the CARD-CARD interaction. When the main components of the inflammasome are connecting and the active inflammasome is formed, it directly recruits and cleaves pro-caspase1 into active caspase-1, which proteolytically activates the pro-inflammatory cytokines IL-1β and IL-18. These inflammatory cytokines directly induce inflammatory responses and participate in the occurrence and development of diseases. The active IL-1β and IL-18 involve in IL23/Th17 pathway and then induce many kinds of chemokines and inflammatory cytokines, which trigger the development of psoriasis. Interferon-gamma (IFN-γ) promoted the expression of the AIM2 gene. Epigallocatechin gallate (EGCG), EFLA-945, obovatol, withaferin A (WFA), and RGFP966 are inhibitory effects on AIM2. Prokineticin 2 (PK2), caspase recruitment domain family member 18 (CARD18), aurora kinase A (AURKA), TLR-7, TLR-8, and TLR-9 antagonists are regulators of AIM2 inflammasome signaling pathway.
